Curated chemical-gene interactions, Comparative Toxicogenomics Database
Organism: Mus musculus

Interactions in context:
- the compound inhibits the reaction [Homocysteine results in increased phosphorylation of MAPK1 protein] (PMID 19850060)
- the compound inhibits the reaction [Homocysteine results in increased phosphorylation of MAPK3 protein] (PMID 19850060)

Effects on cell and tissue processes:
- the compound analog inhibits the reaction [beta-N-methylamino-L-alanine results in decreased cellular metabolic process], in Embryo, Mammalian, Olfactory Bulb, Neurons, Cells, Cultured (PMID 32435914)
- the compound analog inhibits the reaction [beta-N-methylamino-L-alanine results in decreased cellular metabolic process], in Embryo, Mammalian, Olfactory Bulb, Cells, Cultured (PMID 32435914)
- the compound analog inhibits the reaction [beta-N-methylamino-L-alanine results in decreased neuron projection extension], in Embryo, Mammalian, Olfactory Bulb, Neurons, Cells, Cultured (PMID 32435914)

Compound: alpha-methyl-4-carboxyphenylglycine (MeSH C079694)
